NADPH:quinone reductase
EC 1.6.5.5
Class: Oxidoreductases > Acting on NADH or NADPH > With a quinone or similar compound as acceptor
Systematic name: NADPH:quinone oxidoreductase
Also called: NADPH2:quinone reductase

## Reaction
* NADPH + H+ + 2 quinone = NADP+ + 2 semiquinone

## Reactions in KEGG
* 2 Quinone + NADPH + H+ <=> 2 Semiquinone + NADP+ (R02364)

## Substrates
* NADPH; H+; quinone

## Products
* NADP+; semiquinone

## Comment
* A zinc enzyme, specific for NADPH. Catalyses the one-electron reduction of certain quinones, with the orthoquinones 1,2-naphthoquinone and 9,10-phenanthrenequinone being the best substrates [1]. Dicoumarol [cf. EC 1.6.5.2 NAD(P)H dehydrogenase (quinone)] and nitrofurantoin are competitive inhibitors with respect to the quinone substrate. The semiquinone free-radical product may be non-enzymically reduced to the hydroquinone or oxidized back to quinone in the presence of O2 [1]. In some mammals, the enzyme is abundant in the lens of the eye, where it is identified with the protein zeta-crystallin.

## Orthologs
* NADPH:quinone reductase (qorA, K00359)
* synaptic vesicle membrane protein VAT-1 (VAT1, K23167): human VAT1
* NADPH:quinone reductase (TP53I3, PIG3, K10133): human TP53I3
* NADPH:quinone reductase (qor, CRYZ, K00344): human CRYZ; budding yeast ZTA1; Arabidopsis AT3G56460, AT5G61510; E. coli qorA

## History
* EC 1.6.5.5 created 1999

## References
* Rao PV et al. Identification and characterization of the enzymatic activity of zeta-crystallin from guinea pig lens. A novel NADPH:quinone oxidoreductase. J Biol Chem 267:96-102 (1992) PMID:1370456
* Duhaiman AS. Kinetic properties of camel lens zeta-crystallin. Int J Biochem Cell Biol 28:1163-8 (1996) PMID:8930141
* Bazzi MD. Interaction of camel lens zeta-crystallin with quinones: portrait of a substrate by fluorescence spectroscopy. Arch Biochem Biophys 395:185-90 (2001) PMID:11697855
* Tang A and Curthoys NP. Identification of zeta-crystallin/NADPH:quinone reductase as a renal glutaminase mRNA pH response element-binding protein. J Biol Chem 276:21375-80 (2001) PMID:11294877
